Compound: 2,17beta-Dihydroxy-17-methylandrosta-1,4-dien-3-one
KEGG compound C15126

[Properties]
  Formula: C20H28O3
  Exact mass: 316.2038
  Mol weight: 316.4345

[Cross-references]
  CAS: 2304-17-8
  PubChem: 17396123
  ChEBI: 79644
  NIKKAJI: J58.214J
